des-aspartate-angiotensin I
Mus musculus, Comparative Toxicogenomics Database, MeSH C529402

Interactions in context:
- des-aspartate-angiotensin I inhibits the reaction [2-chloroethyl ethyl sulfide results in increased expression of CYBB protein] (PMID 21061449)
- des-aspartate-angiotensin I inhibits the reaction [2-chloroethyl ethyl sulfide results in increased expression of ICAM1 protein] (PMID 21061449)
- des-aspartate-angiotensin I inhibits the reaction [2-chloroethyl ethyl sulfide results in increased expression of MPO protein] (PMID 21061449)
- des-aspartate-angiotensin I inhibits the reaction [2-chloroethyl ethyl sulfide results in increased expression of PDPN protein] (PMID 21061449)

Effects on cell and tissue processes:
- des-aspartate-angiotensin I inhibits the reaction [2-chloroethyl ethyl sulfide results in increased positive regulation of neutrophil extravasation], in Lung (PMID 21061449)
- des-aspartate-angiotensin I inhibits the reaction [2-chloroethyl ethyl sulfide results in increased positive regulation of superoxide anion generation], in Lung (PMID 21061449)
- [des-aspartate-angiotensin I co-treated with 2-chloroethyl ethyl sulfide] results in increased prostaglandin metabolic process, in Lung (PMID 21061449)
- [[des-aspartate-angiotensin I co-treated with 2-chloroethyl ethyl sulfide] results in increased prostaglandin metabolic process] which results in increased secretion of Epoprostenol metabolite, in Lung (PMID 21061449)
- des-aspartate-angiotensin I promotes the reaction [2-chloroethyl ethyl sulfide results in increased prostaglandin metabolic process], in Lung (PMID 21061449)
- des-aspartate-angiotensin I promotes the reaction [[2-chloroethyl ethyl sulfide results in increased prostaglandin metabolic process] which results in increased secretion of Dinoprostone], in Lung (PMID 21061449)
- [Losartan results in decreased response to angiotensin] which results in decreased susceptibility to des-aspartate-angiotensin I, in Lung (PMID 21061449)
